LIME1 (Lck interacting transmembrane adaptor 1)
Signalling relations curated in SPIKE. Organism: Homo sapiens.

- Upstream: LCK activates (+) LIME1 by phosphorylation [Hur 2003, PMID 14610044]
- Upstream: LYN activates (+) LIME1 by phosphorylation [Ahn 2006, PMID 16249387]
- Interacts with: GRB2 [PMID 16249387]; LYN [PMID 16249387]; LCK [PMID 14610044]; PLCG2 [PMID 16249387]